Pathway figure: The theophylline metabolic pathway
Paper: Prediction of serum theophylline concentrations and cytochrome P450 1A2 activity by analyzing urinary metabolites in preterm infants. Jin A Sohn, et al. Br J Clin Pharmacol. 2017 Jun;83(6):1279-1286. PMC5427230, F1
Text mining of the figure suggests these Homo sapiens genes: CYP1A2, CYP2E1, CYP3A4

Caption: The theophylline metabolic pathway. Molar percentages of the metabolites analyzed in our preterm infant group are expressed in parentheses. CYP1A2 is a major hepatic enzyme involved in the decomposition of approximately 90–95% of theophylline in human adults. CYP1A2 mainly catalyzes the conversion of theophylline to 1‐methylxanthine and 3‐methylxanthine (N‐demethylation), while CYP2E1 and CYP3A4 catalyze the conversion of theophylline to 1,3‐dimethyluric acid (8‐hydroxylation). 1‐Methylxanthine is oxidized very rapidly to 1‐methyluric acid by xanthine oxidase
